2-(1H-indazol-4-yl)-6-(4-methanesulfonylpiperazin-1-ylmethyl)-4-morpholin-4-ylthieno(3,2-d)pyrimidine (part 3 of 6)
Homo sapiens, Comparative Toxicogenomics Database, MeSH C532162

- ERBB2 gene mutant form results in increased susceptibility to 2-(1H-indazol-4-yl)-6-(4-methanesulfonylpiperazin-1-ylmethyl)-4-morpholin-4-ylthieno(3,2-d)pyrimidine (PMID 20453058)
- [ERBB2 gene mutant form results in increased susceptibility to 2-(1H-indazol-4-yl)-6-(4-methanesulfonylpiperazin-1-ylmethyl)-4-morpholin-4-ylthieno(3,2-d)pyrimidine] which results in decreased phosphorylation of FOXO1 protein (PMID 20453058)
- [ERBB2 gene mutant form results in increased susceptibility to 2-(1H-indazol-4-yl)-6-(4-methanesulfonylpiperazin-1-ylmethyl)-4-morpholin-4-ylthieno(3,2-d)pyrimidine] which results in decreased phosphorylation of GSK3B protein (PMID 20453058)
- [ERBB2 gene mutant form results in increased susceptibility to 2-(1H-indazol-4-yl)-6-(4-methanesulfonylpiperazin-1-ylmethyl)-4-morpholin-4-ylthieno(3,2-d)pyrimidine] which results in decreased phosphorylation of RPS6KB1 protein (PMID 20453058)
- [ERBB2 gene mutant form results in increased susceptibility to 2-(1H-indazol-4-yl)-6-(4-methanesulfonylpiperazin-1-ylmethyl)-4-morpholin-4-ylthieno(3,2-d)pyrimidine] which results in decreased phosphorylation of RPS6 protein (PMID 20453058)
- [ERBB2 gene mutant form results in increased susceptibility to 2-(1H-indazol-4-yl)-6-(4-methanesulfonylpiperazin-1-ylmethyl)-4-morpholin-4-ylthieno(3,2-d)pyrimidine] which results in increased cleavage of PARP1 protein (PMID 20453058)
- PIK3CA gene mutant form promotes the reaction [ERBB2 gene mutant form results in increased susceptibility to 2-(1H-indazol-4-yl)-6-(4-methanesulfonylpiperazin-1-ylmethyl)-4-morpholin-4-ylthieno(3,2-d)pyrimidine] (PMID 20453058)
- PTEN gene mutant form promotes the reaction [ERBB2 gene mutant form results in increased susceptibility to 2-(1H-indazol-4-yl)-6-(4-methanesulfonylpiperazin-1-ylmethyl)-4-morpholin-4-ylthieno(3,2-d)pyrimidine] (PMID 20453058)
- ERBB3 affects the reaction [NRG1 results in decreased susceptibility to 2-(1H-indazol-4-yl)-6-(4-methanesulfonylpiperazin-1-ylmethyl)-4-morpholin-4-ylthieno(3,2-d)pyrimidine] (PMID 19509167)
- [N-acetylglucosaminono-1,5-lactone O-(phenylcarbamoyl)oxime results in increased phosphorylation of ERBB3 protein] which results in decreased susceptibility to 2-(1H-indazol-4-yl)-6-(4-methanesulfonylpiperazin-1-ylmethyl)-4-morpholin-4-ylthieno(3,2-d)pyrimidine (PMID 23029544)
- NRG1 protein promotes the reaction [2-(1H-indazol-4-yl)-6-(4-methanesulfonylpiperazin-1-ylmethyl)-4-morpholin-4-ylthieno(3,2-d)pyrimidine results in increased phosphorylation of ERBB3 protein] (PMID 19509167)
- [PIK3CA gene mutant form results in increased susceptibility to 2-(1H-indazol-4-yl)-6-(4-methanesulfonylpiperazin-1-ylmethyl)-4-morpholin-4-ylthieno(3,2-d)pyrimidine] which results in increased expression of ERBB3 mRNA (PMID 20453058)
- [PIK3CA gene mutant form results in increased susceptibility to 2-(1H-indazol-4-yl)-6-(4-methanesulfonylpiperazin-1-ylmethyl)-4-morpholin-4-ylthieno(3,2-d)pyrimidine] which results in increased expression of ERBIN mRNA (PMID 20453058)
- [PIK3CA gene mutant form results in increased susceptibility to 2-(1H-indazol-4-yl)-6-(4-methanesulfonylpiperazin-1-ylmethyl)-4-morpholin-4-ylthieno(3,2-d)pyrimidine] which results in increased expression of EXOC1 mRNA (PMID 20453058)
- [PIK3CA gene mutant form results in increased susceptibility to 2-(1H-indazol-4-yl)-6-(4-methanesulfonylpiperazin-1-ylmethyl)-4-morpholin-4-ylthieno(3,2-d)pyrimidine] which results in decreased expression of EXOSC4 mRNA (PMID 20453058)
- [PIK3CA gene mutant form results in increased susceptibility to 2-(1H-indazol-4-yl)-6-(4-methanesulfonylpiperazin-1-ylmethyl)-4-morpholin-4-ylthieno(3,2-d)pyrimidine] which results in decreased expression of F12 mRNA (PMID 20453058)
- [PIK3CA gene mutant form results in increased susceptibility to 2-(1H-indazol-4-yl)-6-(4-methanesulfonylpiperazin-1-ylmethyl)-4-morpholin-4-ylthieno(3,2-d)pyrimidine] which results in increased expression of FAM13A mRNA (PMID 20453058)
- [PIK3CA gene mutant form results in increased susceptibility to 2-(1H-indazol-4-yl)-6-(4-methanesulfonylpiperazin-1-ylmethyl)-4-morpholin-4-ylthieno(3,2-d)pyrimidine] which results in increased expression of FAM13C mRNA (PMID 20453058)
- [PIK3CA gene mutant form results in increased susceptibility to 2-(1H-indazol-4-yl)-6-(4-methanesulfonylpiperazin-1-ylmethyl)-4-morpholin-4-ylthieno(3,2-d)pyrimidine] which results in decreased expression of FAM222A mRNA (PMID 20453058)
- [PIK3CA gene mutant form results in increased susceptibility to 2-(1H-indazol-4-yl)-6-(4-methanesulfonylpiperazin-1-ylmethyl)-4-morpholin-4-ylthieno(3,2-d)pyrimidine] which results in decreased expression of FAM98A mRNA (PMID 20453058)
- [PIK3CA gene mutant form results in increased susceptibility to 2-(1H-indazol-4-yl)-6-(4-methanesulfonylpiperazin-1-ylmethyl)-4-morpholin-4-ylthieno(3,2-d)pyrimidine] which results in increased expression of FBXO32 mRNA (PMID 20453058)
- [PIK3CA gene mutant form results in increased susceptibility to 2-(1H-indazol-4-yl)-6-(4-methanesulfonylpiperazin-1-ylmethyl)-4-morpholin-4-ylthieno(3,2-d)pyrimidine] which results in decreased expression of FDX1 mRNA (PMID 20453058)
- [PIK3CA gene mutant form results in increased susceptibility to 2-(1H-indazol-4-yl)-6-(4-methanesulfonylpiperazin-1-ylmethyl)-4-morpholin-4-ylthieno(3,2-d)pyrimidine] which results in decreased expression of FEN1 mRNA (PMID 20453058)
- [PIK3CA gene mutant form results in increased susceptibility to 2-(1H-indazol-4-yl)-6-(4-methanesulfonylpiperazin-1-ylmethyl)-4-morpholin-4-ylthieno(3,2-d)pyrimidine] which results in increased expression of FGFBP3 mRNA (PMID 20453058)
- [PIK3CA gene mutant form results in increased susceptibility to 2-(1H-indazol-4-yl)-6-(4-methanesulfonylpiperazin-1-ylmethyl)-4-morpholin-4-ylthieno(3,2-d)pyrimidine] which results in decreased expression of FGFR3 mRNA (PMID 20453058)
- [PIK3CA gene mutant form results in increased susceptibility to 2-(1H-indazol-4-yl)-6-(4-methanesulfonylpiperazin-1-ylmethyl)-4-morpholin-4-ylthieno(3,2-d)pyrimidine] which results in decreased expression of FHOD1 mRNA (PMID 20453058)
- [PIK3CA gene mutant form results in increased susceptibility to 2-(1H-indazol-4-yl)-6-(4-methanesulfonylpiperazin-1-ylmethyl)-4-morpholin-4-ylthieno(3,2-d)pyrimidine] which results in increased expression of FLCN mRNA (PMID 20453058)
- [PIK3CA gene mutant form results in increased susceptibility to 2-(1H-indazol-4-yl)-6-(4-methanesulfonylpiperazin-1-ylmethyl)-4-morpholin-4-ylthieno(3,2-d)pyrimidine] which results in increased expression of FOXN1 mRNA (PMID 20453058)
- [PIK3CA gene mutant form results in increased susceptibility to 2-(1H-indazol-4-yl)-6-(4-methanesulfonylpiperazin-1-ylmethyl)-4-morpholin-4-ylthieno(3,2-d)pyrimidine] which results in increased expression of FOXN3 mRNA (PMID 20453058)
- [OGT mutant form results in increased susceptibility to 2-(1H-indazol-4-yl)-6-(4-methanesulfonylpiperazin-1-ylmethyl)-4-morpholin-4-ylthieno(3,2-d)pyrimidine] which results in decreased phosphorylation of FOXO1 protein (PMID 23029544)
- [PIK3CA gene mutant form results in increased susceptibility to 2-(1H-indazol-4-yl)-6-(4-methanesulfonylpiperazin-1-ylmethyl)-4-morpholin-4-ylthieno(3,2-d)pyrimidine] which results in decreased phosphorylation of FOXO1 protein (PMID 20453058)
- [PTEN gene mutant form results in increased susceptibility to 2-(1H-indazol-4-yl)-6-(4-methanesulfonylpiperazin-1-ylmethyl)-4-morpholin-4-ylthieno(3,2-d)pyrimidine] which results in decreased phosphorylation of FOXO1 protein (PMID 20453058)
- [OGT mutant form results in increased susceptibility to 2-(1H-indazol-4-yl)-6-(4-methanesulfonylpiperazin-1-ylmethyl)-4-morpholin-4-ylthieno(3,2-d)pyrimidine] which results in decreased phosphorylation of FOXO3 protein (PMID 23029544)
- [PIK3CA gene mutant form results in increased susceptibility to 2-(1H-indazol-4-yl)-6-(4-methanesulfonylpiperazin-1-ylmethyl)-4-morpholin-4-ylthieno(3,2-d)pyrimidine] which results in increased expression of FOXO3 mRNA (PMID 20453058)
- [PIK3CA gene mutant form results in increased susceptibility to 2-(1H-indazol-4-yl)-6-(4-methanesulfonylpiperazin-1-ylmethyl)-4-morpholin-4-ylthieno(3,2-d)pyrimidine] which results in increased expression of FTL mRNA (PMID 20453058)
- [PIK3CA gene mutant form results in increased susceptibility to 2-(1H-indazol-4-yl)-6-(4-methanesulfonylpiperazin-1-ylmethyl)-4-morpholin-4-ylthieno(3,2-d)pyrimidine] which results in decreased expression of FXN mRNA (PMID 20453058)
- [PIK3CA gene mutant form results in increased susceptibility to 2-(1H-indazol-4-yl)-6-(4-methanesulfonylpiperazin-1-ylmethyl)-4-morpholin-4-ylthieno(3,2-d)pyrimidine] which results in decreased expression of GADD45GIP1 mRNA (PMID 20453058)
- [PIK3CA gene mutant form results in increased susceptibility to 2-(1H-indazol-4-yl)-6-(4-methanesulfonylpiperazin-1-ylmethyl)-4-morpholin-4-ylthieno(3,2-d)pyrimidine] which results in decreased expression of GALE mRNA (PMID 20453058)
- [PIK3CA gene mutant form results in increased susceptibility to 2-(1H-indazol-4-yl)-6-(4-methanesulfonylpiperazin-1-ylmethyl)-4-morpholin-4-ylthieno(3,2-d)pyrimidine] which results in increased expression of GATAD1 mRNA (PMID 20453058)
- [PIK3CA gene mutant form results in increased susceptibility to 2-(1H-indazol-4-yl)-6-(4-methanesulfonylpiperazin-1-ylmethyl)-4-morpholin-4-ylthieno(3,2-d)pyrimidine] which results in increased expression of GATM mRNA (PMID 20453058)
- [PIK3CA gene mutant form results in increased susceptibility to 2-(1H-indazol-4-yl)-6-(4-methanesulfonylpiperazin-1-ylmethyl)-4-morpholin-4-ylthieno(3,2-d)pyrimidine] which results in increased expression of GCC2 mRNA (PMID 20453058)
- [PIK3CA gene mutant form results in increased susceptibility to 2-(1H-indazol-4-yl)-6-(4-methanesulfonylpiperazin-1-ylmethyl)-4-morpholin-4-ylthieno(3,2-d)pyrimidine] which results in decreased expression of GINS1 mRNA (PMID 20453058)
- [PIK3CA gene mutant form results in increased susceptibility to 2-(1H-indazol-4-yl)-6-(4-methanesulfonylpiperazin-1-ylmethyl)-4-morpholin-4-ylthieno(3,2-d)pyrimidine] which results in decreased expression of GINS2 mRNA (PMID 20453058)
- [PIK3CA gene mutant form results in increased susceptibility to 2-(1H-indazol-4-yl)-6-(4-methanesulfonylpiperazin-1-ylmethyl)-4-morpholin-4-ylthieno(3,2-d)pyrimidine] which results in decreased expression of GJC1 mRNA (PMID 20453058)
- [PIK3CA gene mutant form results in increased susceptibility to 2-(1H-indazol-4-yl)-6-(4-methanesulfonylpiperazin-1-ylmethyl)-4-morpholin-4-ylthieno(3,2-d)pyrimidine] which results in increased expression of GLCCI1 mRNA (PMID 20453058)
- [PIK3CA gene mutant form results in increased susceptibility to 2-(1H-indazol-4-yl)-6-(4-methanesulfonylpiperazin-1-ylmethyl)-4-morpholin-4-ylthieno(3,2-d)pyrimidine] which results in increased expression of GLMP mRNA (PMID 20453058)
- [PIK3CA gene mutant form results in increased susceptibility to 2-(1H-indazol-4-yl)-6-(4-methanesulfonylpiperazin-1-ylmethyl)-4-morpholin-4-ylthieno(3,2-d)pyrimidine] which results in decreased expression of GLRX2 mRNA (PMID 20453058)
- [PIK3CA gene mutant form results in increased susceptibility to 2-(1H-indazol-4-yl)-6-(4-methanesulfonylpiperazin-1-ylmethyl)-4-morpholin-4-ylthieno(3,2-d)pyrimidine] which results in decreased expression of GMNN mRNA (PMID 20453058)
- [PIK3CA gene mutant form results in increased susceptibility to 2-(1H-indazol-4-yl)-6-(4-methanesulfonylpiperazin-1-ylmethyl)-4-morpholin-4-ylthieno(3,2-d)pyrimidine] which results in decreased expression of GNA12 mRNA (PMID 20453058)
- [PIK3CA gene mutant form results in increased susceptibility to 2-(1H-indazol-4-yl)-6-(4-methanesulfonylpiperazin-1-ylmethyl)-4-morpholin-4-ylthieno(3,2-d)pyrimidine] which results in increased expression of GPNMB mRNA (PMID 20453058)
- [PIK3CA gene mutant form results in increased susceptibility to 2-(1H-indazol-4-yl)-6-(4-methanesulfonylpiperazin-1-ylmethyl)-4-morpholin-4-ylthieno(3,2-d)pyrimidine] which results in increased expression of GPR146 mRNA (PMID 20453058)
- [PIK3CA gene mutant form results in increased susceptibility to 2-(1H-indazol-4-yl)-6-(4-methanesulfonylpiperazin-1-ylmethyl)-4-morpholin-4-ylthieno(3,2-d)pyrimidine] which results in decreased expression of GPR180 mRNA (PMID 20453058)
- [PIK3CA gene mutant form results in increased susceptibility to 2-(1H-indazol-4-yl)-6-(4-methanesulfonylpiperazin-1-ylmethyl)-4-morpholin-4-ylthieno(3,2-d)pyrimidine] which results in increased expression of GRAMD1C mRNA (PMID 20453058)
- [OGT mutant form results in increased susceptibility to 2-(1H-indazol-4-yl)-6-(4-methanesulfonylpiperazin-1-ylmethyl)-4-morpholin-4-ylthieno(3,2-d)pyrimidine] which results in decreased phosphorylation of GSK3B protein (PMID 23029544)
- [PTEN gene mutant form results in increased susceptibility to 2-(1H-indazol-4-yl)-6-(4-methanesulfonylpiperazin-1-ylmethyl)-4-morpholin-4-ylthieno(3,2-d)pyrimidine] which results in decreased phosphorylation of GSK3B protein (PMID 20453058)
- [PIK3CA gene mutant form results in increased susceptibility to 2-(1H-indazol-4-yl)-6-(4-methanesulfonylpiperazin-1-ylmethyl)-4-morpholin-4-ylthieno(3,2-d)pyrimidine] which results in decreased expression of GSTO1 mRNA (PMID 20453058)
- [PIK3CA gene mutant form results in increased susceptibility to 2-(1H-indazol-4-yl)-6-(4-methanesulfonylpiperazin-1-ylmethyl)-4-morpholin-4-ylthieno(3,2-d)pyrimidine] which results in increased expression of H2AC17 mRNA (PMID 20453058)
- [PIK3CA gene mutant form results in increased susceptibility to 2-(1H-indazol-4-yl)-6-(4-methanesulfonylpiperazin-1-ylmethyl)-4-morpholin-4-ylthieno(3,2-d)pyrimidine] which results in increased expression of H2AC25 mRNA (PMID 20453058)
- [PIK3CA gene mutant form results in increased susceptibility to 2-(1H-indazol-4-yl)-6-(4-methanesulfonylpiperazin-1-ylmethyl)-4-morpholin-4-ylthieno(3,2-d)pyrimidine] which results in increased expression of H2AC6 mRNA (PMID 20453058)
- [PIK3CA gene mutant form results in increased susceptibility to 2-(1H-indazol-4-yl)-6-(4-methanesulfonylpiperazin-1-ylmethyl)-4-morpholin-4-ylthieno(3,2-d)pyrimidine] which results in increased expression of H2AJ mRNA (PMID 20453058)
- [PIK3CA gene mutant form results in increased susceptibility to 2-(1H-indazol-4-yl)-6-(4-methanesulfonylpiperazin-1-ylmethyl)-4-morpholin-4-ylthieno(3,2-d)pyrimidine] which results in increased expression of H2BC21 mRNA (PMID 20453058)
- [PIK3CA gene mutant form results in increased susceptibility to 2-(1H-indazol-4-yl)-6-(4-methanesulfonylpiperazin-1-ylmethyl)-4-morpholin-4-ylthieno(3,2-d)pyrimidine] which results in increased expression of H2BC8 mRNA (PMID 20453058)
- [PIK3CA gene mutant form results in increased susceptibility to 2-(1H-indazol-4-yl)-6-(4-methanesulfonylpiperazin-1-ylmethyl)-4-morpholin-4-ylthieno(3,2-d)pyrimidine] which results in increased expression of H3C10 mRNA (PMID 20453058)
- [PIK3CA gene mutant form results in increased susceptibility to 2-(1H-indazol-4-yl)-6-(4-methanesulfonylpiperazin-1-ylmethyl)-4-morpholin-4-ylthieno(3,2-d)pyrimidine] which results in increased expression of H3C4 mRNA (PMID 20453058)
- [PIK3CA gene mutant form results in increased susceptibility to 2-(1H-indazol-4-yl)-6-(4-methanesulfonylpiperazin-1-ylmethyl)-4-morpholin-4-ylthieno(3,2-d)pyrimidine] which results in increased expression of H4C8 mRNA (PMID 20453058)
- [PIK3CA gene mutant form results in increased susceptibility to 2-(1H-indazol-4-yl)-6-(4-methanesulfonylpiperazin-1-ylmethyl)-4-morpholin-4-ylthieno(3,2-d)pyrimidine] which results in increased expression of HBP1 mRNA (PMID 20453058)
- [PIK3CA gene mutant form results in increased susceptibility to 2-(1H-indazol-4-yl)-6-(4-methanesulfonylpiperazin-1-ylmethyl)-4-morpholin-4-ylthieno(3,2-d)pyrimidine] which results in decreased expression of HEATR3 mRNA (PMID 20453058)
- [PIK3CA gene mutant form results in increased susceptibility to 2-(1H-indazol-4-yl)-6-(4-methanesulfonylpiperazin-1-ylmethyl)-4-morpholin-4-ylthieno(3,2-d)pyrimidine] which results in increased expression of HELQ mRNA (PMID 20453058)
- [PIK3CA gene mutant form results in increased susceptibility to 2-(1H-indazol-4-yl)-6-(4-methanesulfonylpiperazin-1-ylmethyl)-4-morpholin-4-ylthieno(3,2-d)pyrimidine] which results in decreased expression of HHEX mRNA (PMID 20453058)
- [PIK3CA gene mutant form results in increased susceptibility to 2-(1H-indazol-4-yl)-6-(4-methanesulfonylpiperazin-1-ylmethyl)-4-morpholin-4-ylthieno(3,2-d)pyrimidine] which results in increased expression of HILPDA mRNA (PMID 20453058)
- [PIK3CA gene mutant form results in increased susceptibility to 2-(1H-indazol-4-yl)-6-(4-methanesulfonylpiperazin-1-ylmethyl)-4-morpholin-4-ylthieno(3,2-d)pyrimidine] which results in decreased expression of HK2 mRNA (PMID 20453058)
- [PIK3CA gene mutant form results in increased susceptibility to 2-(1H-indazol-4-yl)-6-(4-methanesulfonylpiperazin-1-ylmethyl)-4-morpholin-4-ylthieno(3,2-d)pyrimidine] which results in increased expression of HMGCS2 mRNA (PMID 20453058)
- [PIK3CA gene mutant form results in increased susceptibility to 2-(1H-indazol-4-yl)-6-(4-methanesulfonylpiperazin-1-ylmethyl)-4-morpholin-4-ylthieno(3,2-d)pyrimidine] which results in decreased expression of HNRNPAB mRNA (PMID 20453058)
- [PIK3CA gene mutant form results in increased susceptibility to 2-(1H-indazol-4-yl)-6-(4-methanesulfonylpiperazin-1-ylmethyl)-4-morpholin-4-ylthieno(3,2-d)pyrimidine] which results in decreased expression of HSPA1B mRNA (PMID 20453058)
- [PIK3CA gene mutant form results in increased susceptibility to 2-(1H-indazol-4-yl)-6-(4-methanesulfonylpiperazin-1-ylmethyl)-4-morpholin-4-ylthieno(3,2-d)pyrimidine] which results in decreased expression of HSPA4L mRNA (PMID 20453058)
- [PIK3CA gene mutant form results in increased susceptibility to 2-(1H-indazol-4-yl)-6-(4-methanesulfonylpiperazin-1-ylmethyl)-4-morpholin-4-ylthieno(3,2-d)pyrimidine] which results in decreased expression of HSPA8 mRNA (PMID 20453058)
- [PIK3CA gene mutant form results in increased susceptibility to 2-(1H-indazol-4-yl)-6-(4-methanesulfonylpiperazin-1-ylmethyl)-4-morpholin-4-ylthieno(3,2-d)pyrimidine] which results in decreased expression of HSPE1 mRNA (PMID 20453058)
- [PIK3CA gene mutant form results in increased susceptibility to 2-(1H-indazol-4-yl)-6-(4-methanesulfonylpiperazin-1-ylmethyl)-4-morpholin-4-ylthieno(3,2-d)pyrimidine] which results in decreased expression of HSPH1 mRNA (PMID 20453058)
- [PIK3CA gene mutant form results in increased susceptibility to 2-(1H-indazol-4-yl)-6-(4-methanesulfonylpiperazin-1-ylmethyl)-4-morpholin-4-ylthieno(3,2-d)pyrimidine] which results in decreased expression of ICAM3 mRNA (PMID 20453058)
- [PIK3CA gene mutant form results in increased susceptibility to 2-(1H-indazol-4-yl)-6-(4-methanesulfonylpiperazin-1-ylmethyl)-4-morpholin-4-ylthieno(3,2-d)pyrimidine] which results in increased expression of ICE2 mRNA (PMID 20453058)
- [PIK3CA gene mutant form results in increased susceptibility to 2-(1H-indazol-4-yl)-6-(4-methanesulfonylpiperazin-1-ylmethyl)-4-morpholin-4-ylthieno(3,2-d)pyrimidine] which results in decreased expression of ICMT mRNA (PMID 20453058)
- [PIK3CA gene mutant form results in increased susceptibility to 2-(1H-indazol-4-yl)-6-(4-methanesulfonylpiperazin-1-ylmethyl)-4-morpholin-4-ylthieno(3,2-d)pyrimidine] which results in decreased expression of IDH3A mRNA (PMID 20453058)
- [PIK3CA gene mutant form results in increased susceptibility to 2-(1H-indazol-4-yl)-6-(4-methanesulfonylpiperazin-1-ylmethyl)-4-morpholin-4-ylthieno(3,2-d)pyrimidine] which results in increased expression of IL18 mRNA (PMID 20453058)
- [PIK3CA gene mutant form results in increased susceptibility to 2-(1H-indazol-4-yl)-6-(4-methanesulfonylpiperazin-1-ylmethyl)-4-morpholin-4-ylthieno(3,2-d)pyrimidine] which results in increased expression of IMPACT mRNA (PMID 20453058)
- [PIK3CA gene mutant form results in increased susceptibility to 2-(1H-indazol-4-yl)-6-(4-methanesulfonylpiperazin-1-ylmethyl)-4-morpholin-4-ylthieno(3,2-d)pyrimidine] which results in decreased expression of INHBE mRNA (PMID 20453058)
- [PIK3CA gene mutant form results in increased susceptibility to 2-(1H-indazol-4-yl)-6-(4-methanesulfonylpiperazin-1-ylmethyl)-4-morpholin-4-ylthieno(3,2-d)pyrimidine] which results in increased expression of INSIG1 mRNA (PMID 20453058)
- [PIK3CA gene mutant form results in increased susceptibility to 2-(1H-indazol-4-yl)-6-(4-methanesulfonylpiperazin-1-ylmethyl)-4-morpholin-4-ylthieno(3,2-d)pyrimidine] which results in increased expression of IP6K2 mRNA (PMID 20453058)
- [PIK3CA gene mutant form results in increased susceptibility to 2-(1H-indazol-4-yl)-6-(4-methanesulfonylpiperazin-1-ylmethyl)-4-morpholin-4-ylthieno(3,2-d)pyrimidine] which results in increased expression of IRF2BP2 mRNA (PMID 20453058)
- [PIK3CA gene mutant form results in increased susceptibility to 2-(1H-indazol-4-yl)-6-(4-methanesulfonylpiperazin-1-ylmethyl)-4-morpholin-4-ylthieno(3,2-d)pyrimidine] which results in increased expression of IRS2 mRNA (PMID 20453058)
- [PIK3CA gene mutant form results in increased susceptibility to 2-(1H-indazol-4-yl)-6-(4-methanesulfonylpiperazin-1-ylmethyl)-4-morpholin-4-ylthieno(3,2-d)pyrimidine] which results in decreased expression of ITGAE mRNA (PMID 20453058)
- [PIK3CA gene mutant form results in increased susceptibility to 2-(1H-indazol-4-yl)-6-(4-methanesulfonylpiperazin-1-ylmethyl)-4-morpholin-4-ylthieno(3,2-d)pyrimidine] which results in increased expression of ITPR1 mRNA (PMID 20453058)
- [PIK3CA gene mutant form results in increased susceptibility to 2-(1H-indazol-4-yl)-6-(4-methanesulfonylpiperazin-1-ylmethyl)-4-morpholin-4-ylthieno(3,2-d)pyrimidine] which results in decreased expression of JAG2 mRNA (PMID 20453058)
- [PIK3CA gene mutant form results in increased susceptibility to 2-(1H-indazol-4-yl)-6-(4-methanesulfonylpiperazin-1-ylmethyl)-4-morpholin-4-ylthieno(3,2-d)pyrimidine] which results in decreased expression of JAZF1 mRNA (PMID 20453058)
- [PIK3CA gene mutant form results in increased susceptibility to 2-(1H-indazol-4-yl)-6-(4-methanesulfonylpiperazin-1-ylmethyl)-4-morpholin-4-ylthieno(3,2-d)pyrimidine] which results in increased expression of JMJD1C mRNA (PMID 20453058)
- [PIK3CA gene mutant form results in increased susceptibility to 2-(1H-indazol-4-yl)-6-(4-methanesulfonylpiperazin-1-ylmethyl)-4-morpholin-4-ylthieno(3,2-d)pyrimidine] which results in decreased expression of JMJD6 mRNA (PMID 20453058)
- [PIK3CA gene mutant form results in increased susceptibility to 2-(1H-indazol-4-yl)-6-(4-methanesulfonylpiperazin-1-ylmethyl)-4-morpholin-4-ylthieno(3,2-d)pyrimidine] which results in increased expression of JMY mRNA (PMID 20453058)
- [PIK3CA gene mutant form results in increased susceptibility to 2-(1H-indazol-4-yl)-6-(4-methanesulfonylpiperazin-1-ylmethyl)-4-morpholin-4-ylthieno(3,2-d)pyrimidine] which results in decreased expression of JPH2 mRNA (PMID 20453058)
- [PIK3CA gene mutant form results in increased susceptibility to 2-(1H-indazol-4-yl)-6-(4-methanesulfonylpiperazin-1-ylmethyl)-4-morpholin-4-ylthieno(3,2-d)pyrimidine] which results in increased expression of KAT6B mRNA (PMID 20453058)
- [PIK3CA gene mutant form results in increased susceptibility to 2-(1H-indazol-4-yl)-6-(4-methanesulfonylpiperazin-1-ylmethyl)-4-morpholin-4-ylthieno(3,2-d)pyrimidine] which results in decreased expression of KDELR3 mRNA (PMID 20453058)
- [PIK3CA gene mutant form results in increased susceptibility to 2-(1H-indazol-4-yl)-6-(4-methanesulfonylpiperazin-1-ylmethyl)-4-morpholin-4-ylthieno(3,2-d)pyrimidine] which results in increased expression of KDM3A mRNA (PMID 20453058)
- [PIK3CA gene mutant form results in increased susceptibility to 2-(1H-indazol-4-yl)-6-(4-methanesulfonylpiperazin-1-ylmethyl)-4-morpholin-4-ylthieno(3,2-d)pyrimidine] which results in increased expression of KDM4B mRNA (PMID 20453058)
- [PIK3CA gene mutant form results in increased susceptibility to 2-(1H-indazol-4-yl)-6-(4-methanesulfonylpiperazin-1-ylmethyl)-4-morpholin-4-ylthieno(3,2-d)pyrimidine] which results in increased expression of KDM6A mRNA (PMID 20453058)
- [PIK3CA gene mutant form results in increased susceptibility to 2-(1H-indazol-4-yl)-6-(4-methanesulfonylpiperazin-1-ylmethyl)-4-morpholin-4-ylthieno(3,2-d)pyrimidine] which results in increased expression of KDM7A mRNA (PMID 20453058)
- [PIK3CA gene mutant form results in increased susceptibility to 2-(1H-indazol-4-yl)-6-(4-methanesulfonylpiperazin-1-ylmethyl)-4-morpholin-4-ylthieno(3,2-d)pyrimidine] which results in decreased expression of KLC2 mRNA (PMID 20453058)
- [PIK3CA gene mutant form results in increased susceptibility to 2-(1H-indazol-4-yl)-6-(4-methanesulfonylpiperazin-1-ylmethyl)-4-morpholin-4-ylthieno(3,2-d)pyrimidine] which results in increased expression of KLF3 mRNA (PMID 20453058)
- [PIK3CA gene mutant form results in increased susceptibility to 2-(1H-indazol-4-yl)-6-(4-methanesulfonylpiperazin-1-ylmethyl)-4-morpholin-4-ylthieno(3,2-d)pyrimidine] which results in increased expression of KLF6 mRNA (PMID 20453058)
- [PIK3CA gene mutant form results in increased susceptibility to 2-(1H-indazol-4-yl)-6-(4-methanesulfonylpiperazin-1-ylmethyl)-4-morpholin-4-ylthieno(3,2-d)pyrimidine] which results in increased expression of KLF9 mRNA (PMID 20453058)
- [PIK3CA gene mutant form results in increased susceptibility to 2-(1H-indazol-4-yl)-6-(4-methanesulfonylpiperazin-1-ylmethyl)-4-morpholin-4-ylthieno(3,2-d)pyrimidine] which results in increased expression of KLHL24 mRNA (PMID 20453058)
- [PIK3CA gene mutant form results in increased susceptibility to 2-(1H-indazol-4-yl)-6-(4-methanesulfonylpiperazin-1-ylmethyl)-4-morpholin-4-ylthieno(3,2-d)pyrimidine] which results in increased expression of KLK10 mRNA (PMID 20453058)
- [PIK3CA gene mutant form results in increased susceptibility to 2-(1H-indazol-4-yl)-6-(4-methanesulfonylpiperazin-1-ylmethyl)-4-morpholin-4-ylthieno(3,2-d)pyrimidine] which results in increased expression of KMO mRNA (PMID 20453058)
